Organism: Corynebacterium glutamicum ATCC 13032
Source: CoryneRegNet 7

Repressed targets (10):
Operon starting at cg2147
  - cg2148: experimental + predicted, PMID 17636889, 22178235
  - cg2147: site gttgaacactgttcagg and tgaacactgttca, experimental + predicted, PMID 17636889, 22178235
  - cg2149: experimental + predicted, PMID 17636889, 22178235
Operon starting at cg2885
  - bioA (cg2885): site attgaacactgttcaat and tgaacactgttca, experimental + predicted, PMID 17636889, 22178235
  - bioD (cg2886): experimental + predicted, PMID 17636889, 22178235
Operon starting at cg0096
  - cg0096: experimental, PMID 22178235
  - cg0097: experimental, PMID 22178235
- cg2883: experimental, PMID 22178235
- cg2884: experimental, PMID 22178235
- bioB (cg0095): site cttgaacactgttcaag and tttgaacagtgttcaaa and tgaacactgttca and tgaacagtgttca, experimental + predicted, PMID 17636889, 22178235

Regulon: cg2309 regulon
